Regulon: RbkR regulon
Organism: Haloquadratum walsbyi DSM 16790
Source: RegPrecise 3
Regulator type: Transcription factor
Size: 2 genes in 1 operons
Method: comparative genomics reconstruction; positions are relative to the first gene's start codon
Biological process: Riboflavin biosynthesis
Effector: Flavin mononucleotide
Regulator family: [Other]
Regulator locus tag: HQ3236A
Regulog: RbkR - Halobacteriales

Regulated operons:
- rbkR-ribB. Site: GCATTCCATGTTCGTTATTC at -49 (score 4.9). Genes: rbkR (HQ3236A): DNA-binding HTH domain in riboflavin kinase / CTP-dependent archaeal riboflavin kinase; ribB (HQ3235A): 3,4-dihydroxy-2-butanone 4-phosphate synthase.
